MYLK
Type: protein
Organism: Homo sapiens
Identifier: Q15746
Protein name: Myosin light chain kinase, smooth muscle

Targets:
1. MYLK up-regulates the activity of MYL2 by phosphorylation. PMID 18166657
2. MYLK up-regulates MYL6B by phosphorylation. PMID 10092231
3. MYLK up-regulates MYL9 by phosphorylation at Thr19, Ser20. PMID 19851336
4. MYLK down-regulates CALD1 by phosphorylation at Ser744. PMID 20536391